Pathway figure: Fatty acid metabolism and its regulation by E5, E6 and E7 encoded by HPV oncoproteins
Paper: Exploring the metabolic alterations in cervical cancer induced by HPV oncoproteins: From mechanisms to therapeutic targets. Mrudula Gore, et al. Biochim Biophys Acta Rev Cancer. 2025 Apr 01;1880(2). PMC7617722, F3
Possible Homo sapiens genes, matched automatically to the figure's text: EGFR, FASN, ACLY, FAS, ACY1

Caption: Oncoproteins E5, E6, and E7 of HPV activate signalling pathway leading to the expression of transcription factor SREBP-1c, an essential transcription factor involved in promoting lipogenesis by activating genes such as fatty acid synthase (FASN), ATP citrate lyase (ACLY). The dotted arrow represents a series of reactions not depicted in detail. https://BioRender.com/v39i304
